A lipid-related gene of Macaca mulatta (LIPID MAPS Proteome Database).

This is Prex2, phosphatidylinositol-3,4,5-trisphosphate-dependent Rac exchange factor 2 (Macaca mulatta).